Molecular mechanism pattern of AaRgs2 regulating appressorium‐like formation in Alternaria alternata
Regulator of G‐Protein Signalling Protein AaRgs2 Negatively Regulates Appressorium‐Like Formation of Alternaria alternata Induced by Pear Cutin Monomer via the AaRgs2‐AaGα1‐AaAC Module. Miao Zhang, et al. Mol Plant Pathol. 2026 Jan;27(1). PMC12830874, F8

The molecular mechanism pattern of AaRgs2 regulating appressorium‐like formation in Alternaria alternata. Initially, the cuticular wax signal from pear fruit is received through the membrane‐sensing receptor GPCR, facilitating the dissociation of the Gαβγ complex into Gα subunits and Gβγ dimers. Subsequently, AaGα1(AaGA1) transmits signals to adenylate cyclase (AC) to synthesise the second messenger cAMP, which in turn activates the downstream PKA pathway, ultimately facilitating the formation of appressorium‐like structures. AaRgs2 plays a crucial role in expediting the repolymerisation of the Gαβγ complex. WT, wild type

Candidate Homo sapiens genes, from OCR of the figure and alias matching: FZD4, NMUR1, LPAR3, LGR6, MRGPRX3, MRGPRX4, GPR151, OXER1, GPRC6A, MRGPRX1, VN1R17P, GPR166P, GRM1, GRM2, GRM3, GRM4, GRM5, GRM6, GRM7, GRM8, CASR, GABBR1, GABBR2, GPR156, GPR158, GPR179, GPRC5A, GPRC5B, GPRC5C, GPRC5D, CCNC, ALDH7A1, PDE2A, PDE9A, PDE10A, PDE11A, PDE1A, PDE1B, PDE1C, PDE3A, PDE3B, PDE4A, PDE4B, PDE4C, PDE4D, PDE6A, PDE6B, PDE6C, PDE7A, PDE7B, PDE8A, PDE8B, PRKAR1A, PRKAR1B, PRKAR2A, PRKAR2B, PRKACA, PRKACB, PRKACG, CAMP
